NAP1L5 (nucleosome assembly protein 1-like 5)
Signalling relations curated in SPIKE. Organism: Homo sapiens.

Interacts with: GRB2 (Y2H) [PMID 20936779]; LUC7L2 (IP) [PMID 16169070]; KAT5 (IP) [PMID 16169070]; PTN (IP) [PMID 16169070, 16713569]; DFFA (Y2H) [PMID 17145710, 17353931]; CEP126 (Y2H) [PMID 16169070, 17145710]; MAGEH1 (IP) [PMID 16169070]; HAP1 (IP) [PMID 16169070, 16713569]